pyruvate fermentation to (R)-acetoin II (MetaCyc pathway; reactions matched in BKMS-react)

1. (2S)-2-hydroxy-2-methyl-3-oxobutanoate = (3R)-3-hydroxybutan-2-one + CO2
   enzyme: acetolactate decarboxylase (EC 4.1.1.5) [Bacillus subtilis subsp. subtilis str. 168 alsD]
   note: natural substrates
   ids: KEGG R02948; MetaCyc ACETOLACTATE-DECARBOXYLASE-RXN; BRENDA BR309,BS1472
2. 2 pyruvate = 2-acetolactate + CO2
   enzyme: pyruvate decarboxylase (EC 4.1.1.1) [Arabidopsis thaliana PDC1, PDC2, PDC3, PDC4]; acetolactate synthase (EC 2.2.1.6) [Saccharomyces cerevisiae S288C ILV2; Escherichia coli K-12 ilvB, ilvG, ilvH, ilvI, ilvM, ilvN; Arabidopsis thaliana ALS; Bacillus subtilis subsp. subtilis str. 168 ilvB, ilvH, alsS]
   note: TPP-dependent enzymatic reaction (R00014+R03050); TPP-dependent enzymatic reaction (R00014+R04672); natural substrates
   ids: KEGG R00006,R00226; MetaCyc ACETOLACTSYN-RXN; SABIO-RK 6473,749; BRENDA BR37100,BS386675
Gene names in square brackets are Swiss-Prot proteins with that EC number.